Pathway figure: HGF/c-MET signaling pathway
Paper: Role of the HGF/c-MET tyrosine kinase inhibitors in metastasic melanoma. Lucia Demkova, et al. Mol Cancer. 2018;17:26. PMC5817811, F2
Text mining of the figure suggests these Homo sapiens genes: HGF, STAT3, GAB1, GRB2, RAC1, MTOR
Text mining of the figure suggests these Mus musculus genes: Hgf, Src, Stat3, Gab1, Grb2, ras, Rac1, Mtor

Caption: Downstream signaling interactions of the HGF/c-MET signaling pathway. Abbreviations: ERK/MAPK - extracellular signal-regulated kinase/mitogen-activated protein kinases; STAT - signal transducer and activator of transcription factor; GRB2- growth factor receptor-bound protein 2; GAB1, GRB2-associated binding protein 1; PLCy - phospholipase C; PI3K - phosphoinositol 3-kinase; Akt - protein kinase B; mTOR - mammalian target of rapamycin
